Air Pollutants (part 64 of 72)
Homo sapiens, Comparative Toxicogenomics Database, MeSH D000393

- [Air Pollutants results in increased abundance of Particulate Matter] which results in decreased expression of TRS-TGA1-1 mRNA (PMID 38200189)
- [Air Pollutants results in increased abundance of Ozone] which affects the expression of TRUB2 mRNA (PMID 35430440)
- [Air Pollutants results in increased abundance of Particulate Matter] which results in decreased expression of TRU-TCA1-1 mRNA (PMID 38200189)
- [Air Pollutants results in increased abundance of [Acrolein co-treated with methacrylaldehyde co-treated with alpha-pinene co-treated with Ozone]] which results in increased oxidation of TSC1 mRNA (PMID 32699268)
- [Air Pollutants results in increased abundance of [Acrolein co-treated with methacrylaldehyde co-treated with alpha-pinene co-treated with Ozone]] which results in increased expression of and results in increased oxidation of TSC2 mRNA (PMID 32699268)
- [Air Pollutants results in increased abundance of Ozone] which affects the expression of TSC2 mRNA (PMID 35430440)
- [Air Pollutants results in increased abundance of [Acrolein co-treated with methacrylaldehyde co-treated with alpha-pinene co-treated with Ozone]] which results in increased expression of TSC22D1 mRNA (PMID 32699268)
- [Air Pollutants results in increased abundance of Particulate Matter] which results in decreased expression of TSC22D1 mRNA (PMID 38156290)
- [Air Pollutants results in increased abundance of Ozone] which affects the expression of TSC22D2 mRNA (PMID 35430440)
- [Air Pollutants results in increased abundance of Ozone] which affects the expression of TSC22D3 mRNA (PMID 35430440)
- [Smoke results in increased abundance of Air Pollutants] which results in decreased expression of TSC22D3 mRNA (PMID 38245732)
- [Air Pollutants results in increased abundance of [Acrolein co-treated with methacrylaldehyde co-treated with alpha-pinene co-treated with Ozone]] which results in increased oxidation of TSC22D4 mRNA (PMID 32699268)
- [Air Pollutants results in increased abundance of Ozone] which affects the expression of TSC22D4 mRNA (PMID 35430440)
- [Air Pollutants results in increased abundance of [Acrolein co-treated with methacrylaldehyde co-treated with alpha-pinene co-treated with Ozone]] which results in increased oxidation of TSEN15 mRNA (PMID 32699268)
- [Air Pollutants results in increased abundance of Ozone] which affects the expression of TSEN34 mRNA (PMID 35430440)
- [Air Pollutants results in increased abundance of Particulate Matter] which results in decreased expression of TSEN34 mRNA (PMID 37586242)
- [Air Pollutants results in increased abundance of Particulate Matter] which results in decreased expression of TSG101 mRNA (PMID 37586242)
- [Smoke results in increased abundance of Air Pollutants] which results in increased expression of TSGA10 mRNA (PMID 38245732)
- [Air Pollutants results in increased abundance of Particulate Matter] which affects the methylation of TSHR gene (PMID 35835166)
- [Smoke results in increased abundance of Air Pollutants] which results in decreased expression of TSHZ1 mRNA (PMID 38245732)
- [Air Pollutants results in increased abundance of Particulate Matter] which results in decreased expression of TSLP mRNA (PMID 37586242)
- [Air Pollutants results in increased abundance of Particulate Matter] which results in increased expression of TSLP mRNA (PMID 38156290)
- [Air Pollutants results in increased abundance of Ozone] which affects the expression of TSN mRNA (PMID 35430440)
- [Air Pollutants results in increased abundance of [Acrolein co-treated with methacrylaldehyde co-treated with alpha-pinene co-treated with Ozone]] which results in decreased expression of TSNARE1 mRNA (PMID 32699268)
- [Smoke results in increased abundance of Air Pollutants] which results in increased expression of TSNAXIP1 mRNA (PMID 38245732)
- [Air Pollutants results in increased abundance of Particulate Matter analog] which results in decreased expression of TSPAN1 mRNA (PMID 38156290)
- [Air Pollutants results in increased abundance of Particulate Matter] which results in decreased expression of TSPAN1 mRNA (PMID 38156290)
- [Smoke results in increased abundance of Air Pollutants] which results in increased expression of TSPAN1 mRNA (PMID 38245732)
- [Air Pollutants results in increased abundance of Particulate Matter] which results in decreased expression of TSPAN15 mRNA (PMID 38156290)
- [Smoke results in increased abundance of Air Pollutants] which results in increased expression of TSPAN19 mRNA (PMID 38245732)
- [Air Pollutants results in increased abundance of Particulate Matter] which results in decreased expression of TSPAN31 mRNA (PMID 37586242)
- [Air Pollutants results in increased abundance of [Acrolein co-treated with methacrylaldehyde co-treated with alpha-pinene co-treated with Ozone]] which results in increased oxidation of TSPAN4 mRNA (PMID 32699268)
- [Air Pollutants results in increased abundance of Particulate Matter analog] which results in decreased expression of TSPAN4 mRNA (PMID 38156290)
- [Air Pollutants results in increased abundance of Particulate Matter] which results in decreased expression of TSPAN4 mRNA (PMID 37586242, 38156290)
- [Smoke results in increased abundance of Air Pollutants] which results in decreased expression of TSPAN4 mRNA (PMID 38245732)
- [Air Pollutants results in increased abundance of [Acrolein co-treated with methacrylaldehyde co-treated with alpha-pinene co-treated with Ozone]] which results in increased oxidation of TSPAN5 mRNA (PMID 32699268)
- [Air Pollutants results in increased abundance of Ozone] which affects the expression of TSPAN5 mRNA (PMID 35430440)
- [Air Pollutants results in increased abundance of Particulate Matter] which results in decreased expression of TSPAN5 mRNA (PMID 37586242)
- [Air Pollutants results in increased abundance of Particulate Matter] which results in decreased expression of TSPAN6 mRNA (PMID 37586242)
- [Smoke results in increased abundance of Air Pollutants] which results in increased expression of TSPAN8 mRNA (PMID 38245732)
- [Air Pollutants results in increased abundance of Particulate Matter analog] which results in decreased expression of TSPAN9 mRNA (PMID 38156290)
- [Air Pollutants results in increased abundance of Particulate Matter] which results in decreased expression of TSPO mRNA (PMID 37586242, 38156290)
- [Air Pollutants results in increased abundance of Particulate Matter] which results in decreased expression of TSPYL1 mRNA (PMID 37586242)
- [Air Pollutants results in increased abundance of Particulate Matter] which results in increased expression of TSPYL2 mRNA (PMID 38156290)
- [Air Pollutants results in increased abundance of Particulate Matter] which results in decreased expression of TSPYL4 mRNA (PMID 37586242)
- [Smoke results in increased abundance of Air Pollutants] which results in increased expression of TSPYL4 mRNA (PMID 38245732)
- [Air Pollutants results in increased abundance of Particulate Matter] which results in decreased expression of TSPYL5 mRNA (PMID 37586242)
- [Air Pollutants results in increased abundance of Ozone] which affects the expression of TSSC4 mRNA (PMID 35430440)
- [Air Pollutants results in increased abundance of Particulate Matter] which results in increased expression of TSSK1B mRNA (PMID 37586242)
- [Air Pollutants results in increased abundance of Particulate Matter] which results in increased expression of TSSK3 mRNA (PMID 38156290)
- [Air Pollutants results in increased abundance of Particulate Matter] which results in increased expression of TSSK6 mRNA (PMID 37586242)
- [Air Pollutants results in increased abundance of [Acrolein co-treated with methacrylaldehyde co-treated with alpha-pinene co-treated with Ozone]] which results in increased oxidation of TST mRNA (PMID 32699268)
- [Air Pollutants results in increased abundance of [Acrolein co-treated with methacrylaldehyde co-treated with alpha-pinene co-treated with Ozone]] which results in increased oxidation of TSTD2 mRNA (PMID 32699268)
- [Air Pollutants results in increased abundance of [Acrolein co-treated with methacrylaldehyde co-treated with alpha-pinene co-treated with Ozone]] which results in increased oxidation of TTBK2 mRNA (PMID 32699268)
- [Air Pollutants results in increased abundance of Particulate Matter] which results in decreased expression of TTC13 mRNA (PMID 37586242)
- [Air Pollutants results in increased abundance of Particulate Matter] which results in decreased expression of TTC19 mRNA (PMID 37586242)
- [Air Pollutants results in increased abundance of Particulate Matter analog] which results in decreased expression of TTC22 mRNA (PMID 38156290)
- [Air Pollutants results in increased abundance of Particulate Matter] which results in decreased expression of TTC28-AS1 mRNA (PMID 38156290)
- [Smoke results in increased abundance of Air Pollutants] which results in increased expression of TTC29 mRNA (PMID 38245732)
- [Smoke results in increased abundance of Air Pollutants] which results in increased expression of TTC3 mRNA (PMID 38245732)
- [Air Pollutants results in increased abundance of [Acrolein co-treated with methacrylaldehyde co-treated with alpha-pinene co-treated with Ozone]] which results in increased oxidation of TTC31 mRNA (PMID 32699268)
- [Air Pollutants results in increased abundance of Particulate Matter] which results in decreased expression of TTC31 mRNA (PMID 37586242)
- [Air Pollutants results in increased abundance of Ozone] which affects the expression of TTC32 mRNA (PMID 35430440)
- [Air Pollutants results in increased abundance of Particulate Matter] which results in decreased expression of TTC32 mRNA (PMID 38156290)
- [Air Pollutants results in increased abundance of Ozone] which affects the expression of TTC34 mRNA (PMID 35430440)
- [Air Pollutants results in increased abundance of Particulate Matter] which results in decreased expression of TTC37 mRNA (PMID 37586242)
- [Air Pollutants results in increased abundance of Ozone] which affects the expression of TTC4 mRNA (PMID 35430440)
- [Air Pollutants results in increased abundance of Particulate Matter] which results in increased expression of TTC4 mRNA (PMID 38156290)
- [Air Pollutants results in increased abundance of Particulate Matter analog] which results in decreased expression of TTC7A mRNA (PMID 38156290)
- [Air Pollutants results in increased abundance of Particulate Matter] which results in decreased expression of TTC7A mRNA (PMID 38156290)
- [Air Pollutants results in increased abundance of Particulate Matter analog] which results in increased expression of TTC7B mRNA (PMID 38156290)
- [Air Pollutants results in increased abundance of Particulate Matter] which results in decreased expression of TTC7B mRNA (PMID 37586242)
- [Air Pollutants results in increased abundance of Particulate Matter] which results in increased expression of TTC7B mRNA (PMID 38156290)
- [Air Pollutants results in increased abundance of Particulate Matter] which results in decreased expression of TTC8 mRNA (PMID 37586242)
- [Air Pollutants results in increased abundance of Particulate Matter] which results in decreased expression of TTF1 mRNA (PMID 37586242)
- [Air Pollutants results in increased abundance of Particulate Matter] which results in decreased expression of TTF2 mRNA (PMID 37586242)
- [Air Pollutants results in increased abundance of Particulate Matter] which results in decreased expression of TTI2 mRNA (PMID 37586242)
- [Air Pollutants results in increased abundance of Particulate Matter] which results in decreased expression of TTK mRNA (PMID 37586242)
- [Smoke results in increased abundance of Air Pollutants] which results in increased expression of TTLL10 mRNA (PMID 38245732)
- [Air Pollutants results in increased abundance of Particulate Matter analog] which results in decreased expression of TTLL12 mRNA (PMID 38156290)
- [Smoke results in increased abundance of Air Pollutants] which results in increased expression of TTLL12 mRNA (PMID 38245732)
- [Air Pollutants results in increased abundance of [Acrolein co-treated with methacrylaldehyde co-treated with alpha-pinene co-treated with Ozone]] which results in decreased expression of TTLL5 mRNA (PMID 32699268)
- [Air Pollutants results in increased abundance of Particulate Matter] which affects the methylation of TTLL8 gene (PMID 35835166)
- [Air Pollutants results in increased abundance of Particulate Matter] which results in decreased expression of TTPAL mRNA (PMID 37586242)
- [Air Pollutants results in increased abundance of Particulate Matter] which results in decreased expression of TTR mRNA (PMID 37586242)
- [Air Pollutants results in increased abundance of Particulate Matter] which results in increased expression of TTYH1 mRNA (PMID 37586242)
- [Air Pollutants results in increased abundance of Particulate Matter analog] which results in decreased expression of TUBA1A mRNA (PMID 38156290)
- [Air Pollutants results in increased abundance of Particulate Matter] which results in decreased expression of TUBA1A mRNA (PMID 37586242, 38156290)
- [Smoke results in increased abundance of Air Pollutants] which results in increased expression of TUBA1A mRNA (PMID 38245732)
- [Air Pollutants results in increased abundance of [Acrolein co-treated with methacrylaldehyde co-treated with alpha-pinene co-treated with Ozone]] which results in decreased expression of TUBA1B mRNA (PMID 32699268)
- [Smoke results in increased abundance of Air Pollutants] which results in increased expression of TUBA1B mRNA (PMID 38245732)
- [Air Pollutants results in increased abundance of Particulate Matter] which results in decreased expression of TUBA1C mRNA (PMID 37586242)
- [Air Pollutants results in increased abundance of Particulate Matter] which results in decreased expression of TUBA4A mRNA (PMID 38156290)
- [Smoke results in increased abundance of Air Pollutants] which results in increased expression of TUBA4B mRNA (PMID 38245732)
- [Air Pollutants results in increased abundance of Particulate Matter] which results in decreased expression of TUBB mRNA (PMID 38156290)
- [Air Pollutants results in increased abundance of Particulate Matter] which results in decreased expression of TUBB1 mRNA (PMID 38200189)
- [Air Pollutants results in increased abundance of Particulate Matter] which results in decreased expression of TUBB2A mRNA (PMID 37586242)
- [Air Pollutants results in increased abundance of Particulate Matter analog] which results in increased expression of TUBB2B mRNA (PMID 38156290)
- [Air Pollutants results in increased abundance of Particulate Matter] which results in increased expression of TUBB2B mRNA (PMID 38156290)
- [Smoke results in increased abundance of Air Pollutants] which results in decreased expression of TUBB3 mRNA (PMID 38245732)
- [Air Pollutants results in increased abundance of Particulate Matter] which results in decreased expression of TUBB4B mRNA (PMID 38156290)
- [Smoke results in increased abundance of Air Pollutants] which results in increased expression of TUBB4B mRNA (PMID 38245732)
- [Air Pollutants results in increased abundance of Particulate Matter] which results in decreased expression of TUBB6 mRNA (PMID 37586242, 38156290)
- [Air Pollutants results in increased abundance of Particulate Matter analog] which results in increased expression of TUBE1 mRNA (PMID 38156290)
- [Air Pollutants results in increased abundance of Particulate Matter] which results in decreased expression of TUBE1 mRNA (PMID 37586242)
- [Air Pollutants results in increased abundance of Particulate Matter] which results in increased expression of TUBE1 mRNA (PMID 38156290)
- [Air Pollutants results in increased abundance of Particulate Matter] which results in decreased expression of TUBG1 mRNA (PMID 37586242)
- [Smoke results in increased abundance of Air Pollutants] which results in increased expression of TUBG1 mRNA (PMID 38245732)
- [Air Pollutants results in increased abundance of [Acrolein co-treated with methacrylaldehyde co-treated with alpha-pinene co-treated with Ozone]] which results in decreased expression of TUBGCP2 mRNA (PMID 32699268)
- [Air Pollutants results in increased abundance of Ozone] which affects the expression of TUBGCP4 mRNA (PMID 35430440)
- [Air Pollutants results in increased abundance of [Acrolein co-treated with methacrylaldehyde co-treated with alpha-pinene co-treated with Ozone]] which results in decreased expression of TUFT1 mRNA (PMID 32699268)
- [Air Pollutants results in increased abundance of Particulate Matter analog] which results in increased expression of TUFT1 mRNA (PMID 38156290)
- [Air Pollutants results in increased abundance of Particulate Matter] which results in decreased expression of TUFT1 mRNA (PMID 37586242)
- [Air Pollutants results in increased abundance of Particulate Matter] which results in increased expression of TUFT1 mRNA (PMID 38156290)
- [Air Pollutants results in increased abundance of [Acrolein co-treated with methacrylaldehyde co-treated with alpha-pinene co-treated with Ozone]] which results in decreased expression of and results in increased oxidation of TUG1 mRNA (PMID 32699268)
- [Air Pollutants results in increased abundance of Particulate Matter] which results in increased expression of TULP1 mRNA (PMID 37586242)
- [Smoke results in increased abundance of Air Pollutants] which results in increased expression of TULP3 mRNA (PMID 38245732)
- [Air Pollutants results in increased abundance of Particulate Matter] which results in decreased expression of TUSC1 mRNA (PMID 37586242)
- [Air Pollutants results in increased abundance of Particulate Matter] which results in increased expression of TUT4 mRNA (PMID 35653832)
- [Air Pollutants results in increased abundance of [Acrolein co-treated with methacrylaldehyde co-treated with alpha-pinene co-treated with Ozone]] which results in increased oxidation of TVP23B mRNA (PMID 32699268)
- [Air Pollutants results in increased abundance of Particulate Matter] which results in decreased expression of TVP23B mRNA (PMID 37586242)
- [Air Pollutants results in increased abundance of Particulate Matter] which results in increased expression of TVP23B mRNA (PMID 38156290)
- [Air Pollutants results in increased abundance of Particulate Matter] which results in increased expression of TVP23C mRNA (PMID 38156290)
- [Smoke results in increased abundance of Air Pollutants] which results in decreased expression of TWF1 mRNA (PMID 38245732)
- [Air Pollutants results in increased abundance of Ozone] which results in increased expression of TWIST1 mRNA (PMID 29791759)
- [Air Pollutants results in increased abundance of Particulate Matter analog] which results in decreased expression of TWIST1 mRNA (PMID 38156290)
- [Air Pollutants results in increased abundance of Particulate Matter] which results in decreased expression of TWIST1 mRNA (PMID 37586242, 38156290)
- [Smoke results in increased abundance of Air Pollutants] which results in decreased expression of TWIST1 mRNA (PMID 38245732)
- [Air Pollutants results in increased abundance of [Acrolein co-treated with methacrylaldehyde co-treated with alpha-pinene co-treated with Ozone]] which results in decreased expression of and results in increased oxidation of TWNK mRNA (PMID 32699268)
- [Air Pollutants results in increased abundance of Particulate Matter] which results in decreased expression of TWSG1 mRNA (PMID 37586242)
- [Smoke results in increased abundance of Air Pollutants] which results in decreased expression of TWSG1 mRNA (PMID 38245732)
- [Air Pollutants results in increased abundance of Particulate Matter] which results in decreased expression of TXN mRNA (PMID 37586242)
- [Smoke results in increased abundance of Air Pollutants] which results in increased expression of TXN mRNA (PMID 38245732)
- [Air Pollutants results in increased abundance of Particulate Matter] which results in increased expression of TXNDC12 mRNA (PMID 34015297)
- [Air Pollutants results in increased abundance of Nitrogen Dioxide] which affects the methylation of TXNDC15 gene (PMID 38723642)
- [Air Pollutants results in increased abundance of Particulate Matter] which affects the methylation of TXNDC15 gene (PMID 38723642)
- [Air Pollutants results in increased abundance of Particulate Matter] which results in decreased expression of TXNDC17 mRNA (PMID 37586242, 38156290)
- [Air Pollutants results in increased abundance of Particulate Matter] which results in decreased expression of TXNDC9 mRNA (PMID 37586242)
- [Smoke results in increased abundance of Air Pollutants] which results in decreased expression of TXNDC9 mRNA (PMID 38245732)
- [Smoke results in increased abundance of Air Pollutants] which results in decreased expression of TXNIP mRNA (PMID 38245732)
- [Air Pollutants results in increased abundance of Ozone] which affects the expression of TXNL1 mRNA (PMID 35430440)
- [Air Pollutants results in increased abundance of Ozone] which affects the expression of TXNL4A mRNA (PMID 35430440)
- [Air Pollutants results in increased abundance of [Acrolein co-treated with methacrylaldehyde co-treated with alpha-pinene co-treated with Ozone]] which results in increased oxidation of TXNL4B mRNA (PMID 32699268)
- [Air Pollutants results in increased abundance of [Acrolein co-treated with methacrylaldehyde co-treated with alpha-pinene co-treated with Ozone]] which results in increased oxidation of TXNRD1 mRNA (PMID 32699268)
- [Air Pollutants results in increased abundance of Particulate Matter analog] which results in increased expression of TXNRD1 mRNA (PMID 38156290)
- [Air Pollutants results in increased abundance of Particulate Matter] which results in increased expression of TXNRD1 mRNA (PMID 38156290)
- [Air Pollutants results in increased abundance of Sulfur Dioxide] which results in decreased expression of TXNRD1 mRNA (PMID 32248990)
- [Air Pollutants results in increased abundance of [Acrolein co-treated with methacrylaldehyde co-treated with alpha-pinene co-treated with Ozone]] which results in increased oxidation of TXNRD3 mRNA (PMID 32699268)
- [Air Pollutants results in increased abundance of Ozone] which affects the expression of TYK2 mRNA (PMID 35430440)
- [Air Pollutants results in increased abundance of Ozone] which affects the expression of TYMP mRNA (PMID 35430440)
- [Air Pollutants results in increased abundance of Particulate Matter] which results in decreased expression of TYMP mRNA (PMID 38156290)
- [Smoke results in increased abundance of Air Pollutants] which results in decreased expression of TYMP mRNA (PMID 38245732)
- [Air Pollutants results in increased abundance of Particulate Matter] which results in decreased expression of TYMS mRNA (PMID 37586242)
- [Air Pollutants results in increased abundance of Particulate Matter] which results in decreased expression of TYROBP mRNA (PMID 38200189)
- [Air Pollutants results in increased abundance of [Acrolein co-treated with methacrylaldehyde co-treated with alpha-pinene co-treated with Ozone]] which results in increased expression of TYW1 mRNA (PMID 32699268)
- [Air Pollutants results in increased abundance of [Acrolein co-treated with methacrylaldehyde co-treated with alpha-pinene co-treated with Ozone]] which results in decreased expression of U2AF1 mRNA (PMID 32699268)
- [Air Pollutants results in increased abundance of Particulate Matter] which results in increased expression of U2AF1L4 mRNA (PMID 38156290)
- [[Coal results in increased abundance of Smoke] which results in increased abundance of Air Pollutants] which results in increased expression of U2AF1L4 mRNA (PMID 26468118)
- [Air Pollutants results in increased abundance of Ozone] which affects the expression of U2AF2 mRNA (PMID 35430440)
- [Air Pollutants results in increased abundance of Particulate Matter] which results in increased expression of U2AF2 mRNA (PMID 37586242)
- [Air Pollutants results in increased abundance of [Acrolein co-treated with methacrylaldehyde co-treated with alpha-pinene co-treated with Ozone]] which results in increased oxidation of UACA mRNA (PMID 32699268)
- [Air Pollutants results in increased abundance of [Acrolein co-treated with methacrylaldehyde co-treated with alpha-pinene co-treated with Ozone]] which results in increased oxidation of UAP1 mRNA (PMID 32699268)
- [Air Pollutants results in increased abundance of Particulate Matter] which results in decreased expression of UAP1 mRNA (PMID 37586242)
- [Air Pollutants results in increased abundance of Particulate Matter] which results in increased expression of UAP1 mRNA (PMID 38156290)
- [Air Pollutants results in increased abundance of Ozone] which affects the expression of UAP1L1 mRNA (PMID 35430440)
- [Air Pollutants results in increased abundance of Ozone] which affects the expression of UBA2 mRNA (PMID 35430440)
- [Air Pollutants results in increased abundance of Particulate Matter] which results in decreased expression of UBA2 mRNA (PMID 37586242)
- [Air Pollutants results in increased abundance of Ozone] which affects the expression of UBA3 mRNA (PMID 35430440)
- [Air Pollutants results in increased abundance of Particulate Matter] which results in decreased expression of UBA3 mRNA (PMID 37586242)
- [Air Pollutants results in increased abundance of Particulate Matter] which results in decreased expression of UBA5 mRNA (PMID 37586242)
- [Air Pollutants results in increased abundance of Particulate Matter] which results in increased expression of UBA6-DT mRNA (PMID 38156290)
- [Air Pollutants results in increased abundance of [Acrolein co-treated with methacrylaldehyde co-treated with alpha-pinene co-treated with Ozone]] which results in increased oxidation of UBAC1 mRNA (PMID 32699268)
- [Air Pollutants results in increased abundance of Ozone] which affects the expression of UBAC1 mRNA (PMID 35430440)
- [Air Pollutants results in increased abundance of Particulate Matter] which results in decreased expression of UBAC2 mRNA (PMID 37586242)
- [Smoke results in increased abundance of Air Pollutants] which results in increased expression of UBAC2-AS1 mRNA (PMID 38245732)
- [Air Pollutants results in increased abundance of [Acrolein co-treated with methacrylaldehyde co-treated with alpha-pinene co-treated with Ozone]] which results in decreased expression of UBALD1 mRNA (PMID 32699268)
- [Air Pollutants results in increased abundance of Particulate Matter analog] which results in decreased expression of UBALD1 mRNA (PMID 38156290)
- [Air Pollutants results in increased abundance of Particulate Matter] which results in decreased expression of UBALD1 mRNA (PMID 38156290)
- [Smoke results in increased abundance of Air Pollutants] which results in increased expression of UBALD1 mRNA (PMID 38245732)
- [Air Pollutants results in increased abundance of Ozone] which affects the expression of UBASH3A mRNA (PMID 35430440)
- [Air Pollutants results in increased abundance of Particulate Matter] which results in increased expression of UBASH3A mRNA (PMID 37586242)
- [Air Pollutants results in increased abundance of Particulate Matter analog] which results in increased expression of UBASH3B mRNA (PMID 38156290)
- [Air Pollutants results in increased abundance of Particulate Matter] which results in increased expression of UBASH3B mRNA (PMID 38156290)
- [Air Pollutants results in increased abundance of Particulate Matter] which results in decreased expression of UBB mRNA (PMID 37586242)
- [Smoke results in increased abundance of Air Pollutants] which results in increased expression of UBB mRNA (PMID 38245732)
- [Air Pollutants results in increased abundance of Particulate Matter] which results in increased expression of UBBP4 mRNA (PMID 38200189)
- [Smoke results in increased abundance of Air Pollutants] which results in decreased expression of UBC mRNA (PMID 38245732)
- [Smoke results in increased abundance of Air Pollutants] which results in decreased expression of UBD mRNA (PMID 38245732)
- [Air Pollutants results in increased abundance of Ozone] which affects the expression of UBE2A mRNA (PMID 35430440)
- [Air Pollutants results in increased abundance of Particulate Matter] which results in decreased expression of UBE2A mRNA (PMID 37586242)
- [Air Pollutants results in increased abundance of Particulate Matter] which results in decreased expression of UBE2B mRNA (PMID 37586242)
- [Air Pollutants results in increased abundance of Particulate Matter] which results in decreased expression of UBE2D1 mRNA (PMID 37586242)
- [Air Pollutants results in increased abundance of [Acrolein co-treated with methacrylaldehyde co-treated with alpha-pinene co-treated with Ozone]] which results in decreased expression of and results in increased oxidation of UBE2D3 mRNA (PMID 32699268)
- [Air Pollutants results in increased abundance of Particulate Matter] which results in decreased expression of UBE2E1 mRNA (PMID 37586242)
- [Air Pollutants results in increased abundance of Particulate Matter] which results in decreased expression of UBE2E2 mRNA (PMID 37586242)
- UBE2E2 gene SNP affects the susceptibility to [Air Pollutants results in increased abundance of Particulate Matter] (PMID 27281273)
- [Air Pollutants results in increased abundance of Particulate Matter] which affects the methylation of UBE2E2-DT gene (PMID 35835166)
- [Air Pollutants results in increased abundance of Particulate Matter] which results in decreased expression of UBE2E3 mRNA (PMID 37586242)
- [Smoke results in increased abundance of Air Pollutants] which results in increased expression of UBE2J1 mRNA (PMID 38245732)
- [Air Pollutants results in increased abundance of Ozone] which affects the expression of UBE2J2 mRNA (PMID 35430440)
- [Air Pollutants results in increased abundance of Ozone] which affects the expression of UBE2L3 mRNA (PMID 35430440)
- [Air Pollutants results in increased abundance of Ozone] which affects the expression of UBE2M mRNA (PMID 35430440)
